KLHL42 (kelch domain containing 5)
Signalling relations curated in SPIKE. Organism: Homo sapiens.

- Upstream: ATR regulates (effect not stated) KLHL42 by phosphorylation. Stokes et al (Comb Lab) [Stokes 2007, PMID 18077418]
- Upstream: ATM regulates (effect not stated) KLHL42 by phosphorylation [Matsuoka 2007, PMID 17525332]
- Interacts with: SERTAD1 (IP) [PMID 16189514, 16713569]; RCN3 (IP) [PMID 16713569]; COIL (IP) [PMID 16713569]; UBQLN4 (IP) [PMID 16713569]; USHBP1 (IP) [PMID 16189514, 16713569]; UBQLN1 (IP) [PMID 16189514, 16713569]